Ligand: Acetaldehyde
Organism: Homo sapiens

Receptors in cell-cell communication lists:
- ACKR3 (Atypical chemokine receptor 3): listed by MetaLinksDB; metabolite binding; score 322
- ADORA1 (Adenosine receptor A1): listed by MetaLinksDB; metabolite binding; score 322
- ADORA2A (Adenosine receptor A2a): listed by MetaLinksDB; metabolite binding; score 322
- ADORA2B (Adenosine receptor A2b): listed by MetaLinksDB; metabolite binding; score 322
- ADRA1A (Alpha-1A adrenergic receptor): listed by MetaLinksDB; metabolite binding; score 322
- ADRA1B (Alpha-1B adrenergic receptor): listed by MetaLinksDB; metabolite binding; score 322
- ADRA1D (Alpha-1D adrenergic receptor): listed by MetaLinksDB; metabolite binding; score 322
- ADRA2A (Alpha-2A adrenergic receptor): listed by MetaLinksDB; metabolite binding; score 322
- ADRA2C (Alpha-2C adrenergic receptor): listed by MetaLinksDB; metabolite binding; score 322
- ADRB1 (Beta-1 adrenergic receptor): listed by MetaLinksDB; metabolite binding; score 322
- ADRB2 (Beta-2 adrenergic receptor): listed by MetaLinksDB; metabolite binding; score 322
- ADRB3 (Beta-3 adrenergic receptor): listed by MetaLinksDB; metabolite binding; score 322
- AGTR1 (Type-1 angiotensin II receptor): listed by MetaLinksDB; metabolite binding; score 322
- AGTR2 (Type-2 angiotensin II receptor): listed by MetaLinksDB; metabolite binding; score 322
- APLNR (Apelin receptor): listed by MetaLinksDB; metabolite binding; score 397
- AVPR1A (Vasopressin V1a receptor): listed by MetaLinksDB; metabolite binding; score 322
- AVPR1B (Vasopressin V1b receptor): listed by MetaLinksDB; metabolite binding; score 322
- AVPR2 (Vasopressin V2 receptor): listed by MetaLinksDB; metabolite binding; score 322
- BDKRB1 (B1 bradykinin receptor): listed by MetaLinksDB; metabolite binding; score 322
- BRS3 (Bombesin receptor subtype-3): listed by MetaLinksDB; metabolite binding; score 322
- CCKAR (Cholecystokinin receptor type A): listed by MetaLinksDB; metabolite binding; score 322
- CCKBR (Gastrin/cholecystokinin type B receptor): listed by MetaLinksDB; metabolite binding; score 322
- CCR1 (C-C chemokine receptor type 1): listed by MetaLinksDB; metabolite binding; score 322
- CCR3 (C-C chemokine receptor type 3): listed by MetaLinksDB; metabolite binding; score 322
- CCR4 (C-C chemokine receptor type 4): listed by MetaLinksDB; metabolite binding; score 322
- CCR5 (C-C chemokine receptor type 5): listed by MetaLinksDB; metabolite binding; score 322
- CCR9 (C-C chemokine receptor type 9): listed by MetaLinksDB; metabolite binding; score 322
- CNR1 (Cannabinoid receptor 1): listed by MetaLinksDB; metabolite binding; score 407
- CNR2 (Cannabinoid receptor 2): listed by MetaLinksDB; metabolite binding; score 322
- CXCR4 (C-X-C chemokine receptor type 4): listed by MetaLinksDB; metabolite binding; score 372
- CXCR6 (C-X-C chemokine receptor type 6): listed by MetaLinksDB; metabolite binding; score 322
- DDR2 (Discoidin domain-containing receptor 2): listed by MetaLinksDB; metabolite binding; score 800
- DRD2 (Dopamine receptor D2): listed by MetaLinksDB; metabolite binding; score 322
- DRD3 (Dopamine receptor D3): listed by MetaLinksDB; metabolite binding; score 322
- DRD4 (Dopamine receptor D4): listed by MetaLinksDB; metabolite binding; score 379
- DRD5 (Dopamine receptor D5): listed by MetaLinksDB; metabolite binding; score 322
- EDNRA (Endothelin-1 receptor): listed by MetaLinksDB; metabolite binding; score 322
- EDNRB (Endothelin receptor type B): listed by MetaLinksDB; metabolite binding; score 386
- ESR1 (Estrogen receptor): listed by MetaLinksDB; metabolite binding; score 818
- ESR2 (Estrogen receptor beta): listed by MetaLinksDB; metabolite binding; score 800
- FFAR4 (Free fatty acid receptor 4): listed by MetaLinksDB; metabolite binding; score 322
- GALR1 (Galanin receptor type 1): listed by MetaLinksDB; metabolite binding; score 322
- GALR2 (Galanin receptor type 2): listed by MetaLinksDB; metabolite binding; score 322
- GALR3 (Galanin receptor type 3): listed by MetaLinksDB; metabolite binding; score 322
- GHSR (Growth hormone secretagogue receptor type 1): listed by MetaLinksDB; metabolite binding; score 322
- GLRA1 (Glycine receptor subunit alpha-1): listed by MetaLinksDB; metabolite activation; score 700
- GNRHR (Gonadotropin-releasing hormone receptor): listed by MetaLinksDB; metabolite binding; score 322
- GPR119 (Glucose-dependent insulinotropic receptor): listed by MetaLinksDB; metabolite binding; score 322
- GPR12 (G protein-coupled receptor 12): listed by MetaLinksDB; metabolite binding; score 322
- GPR135 (G protein-coupled receptor 135): listed by MetaLinksDB; metabolite binding; score 414
- GPR139 (Probable G protein-coupled receptor 139): listed by MetaLinksDB; metabolite binding; score 322
- GPR142 (G protein-coupled receptor 142): listed by MetaLinksDB; metabolite binding; score 322
- GPR148 (Probable G protein-coupled receptor 148): listed by MetaLinksDB; metabolite binding; score 322
- GPR150 (Probable G protein-coupled receptor 150): listed by MetaLinksDB; metabolite binding; score 322
- GPR151 (G protein-coupled receptor 151): listed by MetaLinksDB; metabolite binding; score 322
- GPR173 (Probable G protein-coupled receptor 173): listed by MetaLinksDB; metabolite binding; score 322
- GPR176 (G protein-coupled receptor 176): listed by MetaLinksDB; metabolite binding; score 322
- GPR19 (Probable G protein-coupled receptor 19): listed by MetaLinksDB; metabolite binding; score 322
- GPR22 (G protein-coupled receptor 22): listed by MetaLinksDB; metabolite binding; score 322
- GPR26 (G protein-coupled receptor 26): listed by MetaLinksDB; metabolite binding; score 322
- GPR27 (Probable G protein-coupled receptor 27): listed by MetaLinksDB; metabolite binding; score 322
- GPR3 (G protein-coupled receptor 3): listed by MetaLinksDB; metabolite binding; score 322
- GPR37 (Prosaposin receptor GPR37): listed by MetaLinksDB; metabolite binding; score 322
- GPR37L1 (G protein-coupled receptor 37-like 1): listed by MetaLinksDB; metabolite binding; score 322
- GPR39 (G protein-coupled receptor 39): listed by MetaLinksDB; metabolite binding; score 322
- GPR45 (Probable G protein-coupled receptor 45): listed by MetaLinksDB; metabolite binding; score 322
- GPR52 (G protein-coupled receptor 52): listed by MetaLinksDB; metabolite binding; score 322
- GPR6 (G protein-coupled receptor 6): listed by MetaLinksDB; metabolite binding; score 322
- GPR61 (G protein-coupled receptor 61): listed by MetaLinksDB; metabolite binding; score 322
- GPR62 (G protein-coupled receptor 62): listed by MetaLinksDB; metabolite binding; score 322
- GPR63 (Probable G protein-coupled receptor 63): listed by MetaLinksDB; metabolite binding; score 322
- GPR65 (G protein-coupled receptor 65): listed by MetaLinksDB; metabolite binding; score 322
- GPR78 (G protein-coupled receptor 78): listed by MetaLinksDB; metabolite binding; score 322
- GPR83 (G protein-coupled receptor 83): listed by MetaLinksDB; metabolite binding; score 322
- GPR84 (G protein-coupled receptor 84): listed by MetaLinksDB; metabolite binding; score 322
- GPR85 (Probable G protein-coupled receptor 85): listed by MetaLinksDB; metabolite binding; score 322
- GPR88 (G protein-coupled receptor 88): listed by MetaLinksDB; metabolite binding; score 322
- GRPR (Gastrin-releasing peptide receptor): listed by MetaLinksDB; metabolite binding; score 322
- HCRTR1 (Orexin/Hypocretin receptor type 1): listed by MetaLinksDB; metabolite binding; score 322
- HCRTR2 (Orexin receptor type 2): listed by MetaLinksDB; metabolite binding; score 322
- HRH2 (Histamine H2 receptor): listed by MetaLinksDB; metabolite binding; score 322
- HRH3 (Histamine H3 receptor): listed by MetaLinksDB; metabolite binding; score 322
- HRH4 (Histamine H4 receptor): listed by MetaLinksDB; metabolite binding; score 322
- HTR1A (5-hydroxytryptamine receptor 1A): listed by MetaLinksDB; metabolite binding; score 322
- HTR1B (5-hydroxytryptamine receptor 1B): listed by MetaLinksDB; metabolite binding; score 322
- HTR1E (5-hydroxytryptamine receptor 1E): listed by MetaLinksDB; metabolite binding; score 322
- HTR1F (5-hydroxytryptamine receptor 1F): listed by MetaLinksDB; metabolite binding; score 322
- HTR2B (5-hydroxytryptamine receptor 2B): listed by MetaLinksDB; metabolite binding; score 322
- HTR2C (5-hydroxytryptamine receptor 2C): listed by MetaLinksDB; metabolite binding; score 322
- HTR4 (5-hydroxytryptamine receptor 4): listed by MetaLinksDB; metabolite binding; score 322
- HTR5A (5-hydroxytryptamine receptor 5A): listed by MetaLinksDB; metabolite binding; score 322
- HTR6 (5-hydroxytryptamine receptor 6): listed by MetaLinksDB; metabolite binding; score 322
- HTR7 (5-hydroxytryptamine receptor 7): listed by MetaLinksDB; metabolite binding; score 397
- ITGA1 (Integrin alpha-1): listed by MetaLinksDB; metabolite binding; score 800
- ITGAM (Integrin alpha-M): listed by MetaLinksDB; metabolite binding; score 800
- KISS1R (KiSS-1 receptor): listed by MetaLinksDB; metabolite binding; score 322
- LPAR1 (Lysophosphatidic acid receptor 1): listed by MetaLinksDB; metabolite binding; score 322
- LPAR2 (Lysophosphatidic acid receptor 2): listed by MetaLinksDB; metabolite binding; score 322
- LPAR3 (Lysophosphatidic acid receptor 3): listed by MetaLinksDB; metabolite binding; score 546
- LTB4R (Leukotriene B4 receptor 1): listed by MetaLinksDB; metabolite binding; score 322
- LTB4R2 (Leukotriene B4 receptor 2): listed by MetaLinksDB; metabolite binding; score 322
- MC1R (Melanocyte-stimulating hormone receptor): listed by MetaLinksDB; metabolite binding; score 322
- MC2R (Adrenocorticotropic hormone receptor): listed by MetaLinksDB; metabolite binding; score 322
- MC3R (Melanocortin receptor 3): listed by MetaLinksDB; metabolite binding; score 322
- MC4R (Melanocortin receptor 4): listed by MetaLinksDB; metabolite binding; score 322
- MC5R (Melanocortin receptor 5): listed by MetaLinksDB; metabolite binding; score 322
- MCHR1 (Melanin-concentrating hormone receptor 1): listed by MetaLinksDB; metabolite binding; score 322
- MCHR2 (Melanin-concentrating hormone receptor 2): listed by MetaLinksDB; metabolite binding; score 322
- MLNR (Motilin receptor): listed by MetaLinksDB; metabolite binding; score 322
- NMBR (Neuromedin-B receptor): listed by MetaLinksDB; metabolite binding; score 322
- NMUR1 (Neuromedin-U receptor 1): listed by MetaLinksDB; metabolite binding; score 375
- NMUR2 (Neuromedin-U receptor 2): listed by MetaLinksDB; metabolite binding; score 375
- NPBWR2 (Neuropeptides B/W receptor type 2): listed by MetaLinksDB; metabolite binding; score 322
- NPFFR1 (Neuropeptide FF receptor 1): listed by MetaLinksDB; metabolite binding; score 322
- NPFFR2 (Neuropeptide FF receptor 2): listed by MetaLinksDB; metabolite binding; score 322
- NPSR1 (Neuropeptide S receptor): listed by MetaLinksDB; metabolite binding; score 322
- NPY1R (Neuropeptide Y receptor type 1): listed by MetaLinksDB; metabolite binding; score 384
- NPY2R (Neuropeptide Y receptor type 2): listed by MetaLinksDB; metabolite binding; score 322
- NPY4R (Neuropeptide Y receptor type 4): listed by MetaLinksDB; metabolite binding; score 322
- NPY5R (Neuropeptide Y receptor type 5): listed by MetaLinksDB; metabolite binding; score 322
- NTSR1 (Neurotensin receptor type 1): listed by MetaLinksDB; metabolite binding; score 322
- NTSR2 (Neurotensin receptor type 2): listed by MetaLinksDB; metabolite binding; score 322
- OPN1LW (Long-wave-sensitive opsin 1): listed by MetaLinksDB; metabolite binding; score 322
- OPN1SW (Short-wave-sensitive opsin 1): listed by MetaLinksDB; metabolite binding; score 322
- OPN3 (Opsin-3): listed by MetaLinksDB; metabolite binding; score 322
- OPN4 (Melanopsin): listed by MetaLinksDB; metabolite binding; score 322
- OPN5 (Opsin-5): listed by MetaLinksDB; metabolite binding; score 322
- OPRD1 (Delta-type opioid receptor): listed by MetaLinksDB; metabolite binding; score 373
- OPRK1 (Kappa-type opioid receptor): listed by MetaLinksDB; metabolite binding; score 377
- OPRL1 (Nociceptin receptor): listed by MetaLinksDB; metabolite binding; score 322
- OPRM1 (Mu-type opioid receptor): listed by MetaLinksDB; metabolite binding; score 322
- OXTR (Oxytocin receptor): listed by MetaLinksDB; metabolite binding; score 322
- PPARG (Peroxisome proliferator-activated receptor gamma): listed by MetaLinksDB; metabolite inhibition; score 948
- PRLHR (Prolactin-releasing peptide receptor): listed by MetaLinksDB; metabolite binding; score 322
- PROKR1 (Prokineticin receptor 1): listed by MetaLinksDB; metabolite binding; score 322
- PROKR2 (Prokineticin receptor 2): listed by MetaLinksDB; metabolite binding; score 322
- PTGDR (Prostaglandin D2 receptor): listed by MetaLinksDB; metabolite binding; score 322
- PTGER1 (Prostaglandin E2 receptor EP1 subtype): listed by MetaLinksDB; metabolite binding; score 322
- PTGER2 (Prostaglandin E2 receptor EP2 subtype): listed by MetaLinksDB; metabolite binding; score 322
- PTGER3 (Prostaglandin E2 receptor EP3 subtype): listed by MetaLinksDB; metabolite binding; score 322
- PTGER4 (Prostaglandin E2 receptor EP4 subtype): listed by MetaLinksDB; metabolite binding; score 322
- PTGFR (Prostaglandin F2-alpha receptor): listed by MetaLinksDB; metabolite binding; score 322
- PTGIR (Prostacyclin receptor): listed by MetaLinksDB; metabolite binding; score 322
- PTPRG (Receptor-type tyrosine-protein phosphatase gamma): listed by MetaLinksDB; metabolite binding; score 528
- PTPRZ1 (Receptor-type tyrosine-protein phosphatase zeta): listed by MetaLinksDB; metabolite binding; score 482
- QRFPR (Pyroglutamylated RF-amide peptide receptor): listed by MetaLinksDB; metabolite binding; score 322
- RHO (Rhodopsin): listed by MetaLinksDB; metabolite binding; score 810
- RXFP3 (Relaxin-3 receptor 1): listed by MetaLinksDB; metabolite binding; score 322
- RXFP4 (Relaxin-3 receptor 2): listed by MetaLinksDB; metabolite binding; score 322
- SSTR1 (Somatostatin receptor type 1): listed by MetaLinksDB; metabolite binding; score 322
- SSTR2 (Somatostatin receptor type 2): listed by MetaLinksDB; metabolite binding; score 322
- SSTR4 (Somatostatin receptor type 4): listed by MetaLinksDB; metabolite binding; score 322
- SSTR5 (Somatostatin receptor type 5): listed by MetaLinksDB; metabolite binding; score 322
- TAAR1 (Trace amine-associated receptor 1): listed by MetaLinksDB; metabolite binding; score 322
- TAAR2 (Trace amine-associated receptor 2): listed by MetaLinksDB; metabolite binding; score 322
- TAAR5 (Trace amine-associated receptor 5): listed by MetaLinksDB; metabolite binding; score 322
- TAAR6 (Trace amine-associated receptor 6): listed by MetaLinksDB; metabolite binding; score 322
- TAAR8 (Trace amine-associated receptor 8): listed by MetaLinksDB; metabolite binding; score 322
- TBXA2R (Thromboxane A2 receptor): listed by MetaLinksDB; metabolite binding; score 322
- TRHR (Thyrotropin-releasing hormone receptor): listed by MetaLinksDB; metabolite binding; score 322
- TRPA1 (Transient receptor potential cation channel subfamily A member 1): listed by MetaLinksDB; metabolite activation
- UTS2R (Urotensin-2 receptor): listed by MetaLinksDB; metabolite binding; score 322